tyrphostin 25
Mus musculus, Comparative Toxicogenomics Database, MeSH C079836

Interactions in context:
- tyrphostin 25 inhibits the reaction [arsenite results in increased phosphorylation of CAV1 protein] (PMID 14511371)
- tyrphostin 25 inhibits the reaction [INS1 protein results in increased phosphorylation of CAV1 protein] (PMID 14511371)
- tyrphostin 25 inhibits the reaction [arsenite results in increased phosphorylation of CBL protein] (PMID 14511371)
- tyrphostin 25 inhibits the reaction [INS1 protein results in increased phosphorylation of CBL protein] (PMID 14511371)
- tyrphostin 25 inhibits the reaction [INS1 protein results in increased phosphorylation of INSR protein] (PMID 14511371)
- tyrphostin 25 inhibits the reaction [INS1 protein results in increased uptake of Deoxyglucose] (PMID 14511371)
